Demerecviridae ATP-dependent protease
KEGG ortholog K27767

## Functional classification
KEGG Orthology (KO) > Not Included in Pathway or Brite > Unclassified: genetic information processing > Viral proteins
